MNXR181547: alcohol dehydrogenase [NAD(P)+]

Reaction: NADH (MNXM10) + crocetin dialdehyde (MNXM4535) = dehydroabietadiene-diol (MNXM11313) + NAD(+) (MNXM8)
Not balanced or not checked.
Compounds:
- NADH (MNXM10; chebi:57945), C21H27N7O14P2, charge -2, SMILES NC(=O)C1=CN([C@@H]2O[C@H](COP(=O)([O-])OP(=O)([O-])OC[C@H]3O[C@@H](N4C=NC5=C4N=CN=C5N)[C@H](O)[C@@H]3O)[C@@H](O)[C@H]2O)C=CC1
- crocetin dialdehyde (MNXM4535; chebi:53166), C20H24O2, charge 0, SMILES C/C(C=O)=C\C=C\C(C)=C\C=C\C=C(C)\C=C\C=C(/C)C=O
- dehydroabietadiene-diol (MNXM11313; metacycM:CPD-8723), C20H30O2, charge 0, SMILES CC(C)C1=CC=C2C(=C1)CCC1[C@](C)(C(O)O)CCC[C@]21C
- NAD(+) (MNXM8; chebi:57540), C21H26N7O14P2, charge -1, SMILES NC(=O)C1=CC=C[N+]([C@@H]2O[C@H](COP(=O)([O-])OP(=O)([O-])OC[C@H]3O[C@@H](N4C=NC5=C4N=CN=C5N)[C@H](O)[C@@H]3O)[C@@H](O)[C@H]2O)=C1
EC numbers: 1.1.1.71 (alcohol dehydrogenase [NAD(P)(+)])

The same reaction in each source database:
- ModelSEED rxn36221 (alcohol dehydrogenase [NAD(P)+]; ALCOHOL-DEHYDROGENASE-NADP+-RXN.c.metaexp.CPD-8660_CPD-8723_NAD_NADH; alcohol dehydrogenase [NAD(P)]; alcohol:NAD(P)+ oxidoreductase; aldehyde reductase (NADPH/NADH); retinal reductase): NAD + dehydroabietadiene-diol = NADH + 5 H+ + Crocetin dialdehyde
